Pathway figure: Construction of signaling pathway between DEPs
Paper: Proteomic analysis of fipronil-induced molecular defects in spermatozoa. Jeong-Won Bae, et al. Sci Rep. 2024;14(NA). PMC10985004, F5
Candidate Homo sapiens genes, from OCR of the figure and alias matching: RAB21, CCDC39, RSPH9, ASNS, HSPB1, CREM, DNAAF1, AKT1, DNALI1, MACF1, ASRGL1, CYC1, ACADSB, CREB1, VDAC1, FABP9, TRPM8, SOD2, MTOR, LMNA, ALOX12, SMCP, HMGB1, GPX4, STAT1, PPARG, TGFB1, HSPA1A, ACAT2, HSPE1

Caption: Construction of signaling pathway between DEPs. The signaling pathway of DEPs is illustrated using Pathway Studio. The DEPs are highlighted in blue background
